Pathway figure: E-cadherin on RTK signalling
Paper: From cell membrane to the nucleus: an emerging role of E-cadherin in gene transcriptional regulation. Wenjun Du, et al. J Cell Mol Med. 2014 Sep;18(9):1712-1719. PMC4196647, Fig. 2
Automatic matches of the figure's words to Homo sapiens gene names (unchecked): CDH1, EGFR, STAT1, ERBB4, MDM2

Caption: Effects of E-cadherin on RTK signalling. (A) E-cadherin or the soluble E-cadherin interacts with EGFR and activates MAPK signalling pathway in cancer cells; (B) E-cadherin interacts with EGFR or ERBB4 and activates PI3K/AKT signalling pathway in cancer cells; (C) In normal human urothelial cells, E-cadherin inhibited EGFR-mediated MAPK signalling and activated PI3K/AKT signalling.
